CCAR2
Type: protein
Organism: Homo sapiens
Identifier: Q8N163
Protein name: Cell cycle and apoptosis regulator protein 2

Targets:
CCAR2 down-regulates the activity of HDAC3 by binding. PMID 26158765
CCAR2 down-regulates the activity of SIRT1 by binding. PMID 22735644
CCAR2 down-regulates the activity of SUV39H1 by binding. PMID 26158765